Ortholog: RNA-binding protein 4
KEGG ortholog K13187
Symbol: RBM4

[Functional classification]
  KEGG Orthology (KO) > Brite Hierarchies > Protein families: genetic information processing > Spliceosome
  Spliceosome > Other splicing related proteins > Spliceosome associated proteins (SAPs) > RNA binding proteins (RBPs)

[Genes in model organisms]
  Homo sapiens (human): RBM4, RBM4B
  Mus musculus (house mouse): Gm21992, Rbm4, Rbm4b
  Drosophila melanogaster (fruit fly): lark
  Caenorhabditis elegans (nematode): rnp-1
  Rattus norvegicus (rat): Rbm4, Rbm4b
  Danio rerio (zebrafish): rbm4.3, rbm4.2, rbm4.1

[References]
  Kar A et al. RNA helicase p68 (DDX5) regulates tau exon 10 splicing by modulating a stem-loop structure at the 5' splice site. Mol Cell Biol 31:1812-21 (2011) doi:10.1128/MCB.01149-10
  Kojima S et al. LARK activates posttranscriptional expression of an essential mammalian clock protein, PERIOD1. Proc Natl Acad Sci U S A 104:1859-64 (2007) doi:10.1073/pnas.0607567104
